KCNJ13 (Homo sapiens): relations recorded in HumanCyc
The pairs below are inferred automatically from reactions and complexes. Any citations are for those, not for the pair itself.

KCNJ13 catalyses a step that follows the step catalysed by SLC24A1.
KCNJ13 catalyses a step that precedes the step catalysed by SLC24A1.
KCNJ13 controls transport of the chemical potassium(1+).